Pathway figure: Endothelin (ET)-1 signaling pathway in the regulation of pulmonary vascular tone
Paper: Pulmonary Vasodilator Therapy in the NICU: Inhaled Nitric Oxide, Sildenafil, and Other Pulmonary Vasodilating Agents. Nicolas F.M. Porta, et al. Clin Perinatol. ;39(1):149-164. PMC3562500, Fig. 2
Possible Homo sapiens genes, matched automatically to the figure's text: EDN1, EDNRB, ECE1

Caption: Endothelin (ET)-1 signaling pathway in the regulation of pulmonary vascular tone. Big ET-1 is cleaved to ET-1 by endothelin converting enzyme (ECE) in endothelial cells. ET-1 binds its specific receptors ETA and ETB with differential effects. Binding of ET-1 to ETA or ETB on smooth muscle cells leads to vasoconstrictive and proliferative effects. ETB are transiently expressed on endothelial cells after birth; binding of ET-1 to ETB on endothelial cells leads to downregulation of ECE activity and increased production of nitric oxide (NO) and prostacyclin (PGI2), which led to vasodilation and antiproliferation.
